Organism: Homo sapiens
Location: Cytoplasm
General function: Involved in binding
Specific function: Guanine nucleotide exchange factor (GEF), which can activate some, but not all, G-alpha proteins. Able to activate GNAI1, GNAO1 and GNAQ, but not GNAS by exchanging bound GDP for free GTP. Involved in regulation of microtubule pulling forces during mitotic movement of chromosomes by stimulating G(i)-alpha protein, possibly leading to release G(i)-alpha-GTP and NuMA proteins from the NuMA-GPSM2-G(i)-alpha-GDP complex. Also acts as an activator for G(q)-alpha (GNAQ) protein by enhancing the G(q)-coupled receptor-mediated ERK activation
Domains: Ric8 (PF10165)

Associated metabolites:
Guanosine triphosphate; Guanosine diphosphate; Guanosine monophosphate

References:
PMID 14702039, PMID 15489334, PMID 18669648, PMID 19690332, PMID 18691976, PMID 19369195, PMID 11230166, PMID 17525332, PMID 17974005, PMID 16554811, PMID 18318008, PMID 16629901

Protein: Synembryn-A (gene RIC8A, UniProt Q9NPQ8, HMDBP08554, locus 11p15.5); also called Protein Ric-8A